# aspartate-semialdehyde dehydrogenase
KEGG ortholog K00133
Symbol: asd
EC: 1.2.1.11

Reactions catalysed
  L-Aspartate 4-semialdehyde + Orthophosphate + NADP+ <=> 4-Phospho-L-aspartate + NADPH + H+ (R02291)

Pathways
  Glycine, serine and threonine metabolism (map00260)
  Monobactam biosynthesis (map00261)
  Cysteine and methionine metabolism (map00270)
  Lysine biosynthesis (map00300)
  Metabolic pathways (map01100)
  Biosynthesis of secondary metabolites (map01110)
  Microbial metabolism in diverse environments (map01120)
  2-Oxocarboxylic acid metabolism (map01210)
  Biosynthesis of amino acids (map01230)

Modules
  Lysine biosynthesis, succinyl-DAP pathway, aspartate => lysine (M00016)
  Methionine biosynthesis, aspartate => homoserine => methionine (M00017)
  Threonine biosynthesis, aspartate => homoserine => threonine (M00018)
  Ectoine biosynthesis, aspartate => ectoine (M00033)
  Lysine biosynthesis, acetyl-DAP pathway, aspartate => lysine (M00525)
  Lysine biosynthesis, DAP dehydrogenase pathway, aspartate => lysine (M00526)
  Lysine biosynthesis, DAP aminotransferase pathway, aspartate => lysine (M00527)

Functional classification
  Enzymes > 1. Oxidoreductases > 1.2  Acting on the aldehyde or oxo group of donors > 1.2.1  With NAD+ or NADP+ as acceptor > 1.2.1.11  aspartate-semialdehyde dehydrogenase

Genes in model organisms
  Saccharomyces cerevisiae (budding yeast): HOM2
  Arabidopsis thaliana (thale cress): AT1G14810
  Escherichia coli K-12 MG1655: asd
  Bacillus subtilis subsp. subtilis 168: asd
  Schizosaccharomyces pombe (fission yeast): hom2
  Oryza sativa japonica (Japanese rice): 4334188
  Mycobacterium tuberculosis H37Rv: asd
  Pseudomonas aeruginosa PAO1: asd
  Synechocystis sp. PCC 6803: asd

Cross-references
  COG: COG0136
  GO: 0004073

References
  Shafiani S et al. Cloning and characterization of aspartate-beta-semialdehyde dehydrogenase from Mycobacterium tuberculosis H37 Rv. J Appl Microbiol 98:832-8 (2005) doi:10.1111/j.1365-2672.2004.02505.x
